Organisms with evidence: Pseudomonas putida, Paenibacillus sp. JJ-1b, Comamonas testosteroni CNB-1, Pseudomonas fluorescens, Pseudomonas sp. AP3, Escherichia coli str. K-12 substr. MG1655, Pseudomonas putida F1, Bordetella sp. 10d, Pseudomonas sp. CF600, Clostridium acetobutylicum ATCC 824, Salmonella enterica subsp. enterica serovar Typhimurium str. LT2, Chlamydomonas reinhardtii, Bilophila wadsworthia
Source: MetaCyc
The source copy stores no step order; order and directions below are inferred from shared metabolites.

Reaction steps:
1. benzoate + NADH + H+ + oxygen => 3,5-cyclohexadiene-1,2-diol-1-carboxylate + NAD+ (EC 1.14.12.10)
   enzyme: benzoate 1,2-dioxygenase [Pseudomonas putida], encoded by xylY (P23100) + xylX (P23099) + xylZ (P23101)
   enzyme: benzoate,NADH:oxygen oxidoreductase (1,2-hydroxylating), gene not recorded (protein benzoate 1,2-dioxygenase hydroxylase β subunit + benzoate 1,2-dioxygenase hydroxylase α subunit + benzoate 1,2-dioxygenase electron transfer subunit); cofactors: a [2Fe-2S] iron-sulfur cluster, FAD
   enzyme: benzoate,NADH:oxygen oxidoreductase (1,2-hydroxylating), encoded by benC, benA, benB
2. 3,5-cyclohexadiene-1,2-diol-1-carboxylate + NAD+ => catechol + CO2 + NADH (EC 1.3.1.25)
   enzyme: 1,6-dihydroxycyclohexa-2,4-diene-1-carboxylate dehydrogenase [Pseudomonas putida], encoded by xylL (P23102)
   enzyme: 1,2-dihyroxy-3,5-cyclohexadiene-1-carboxylate dehydrogenase [Pseudomonas putida], encoded by xylL (P23102)
   enzyme: (1R,6S)-1,6-dihydroxycyclohexa-2,4-diene-1-carboxylate:NAD+ oxidoreductase (decarboxylating), encoded by benD (Q0KAB0)
3. catechol + oxygen => (2Z,4E)-2-hydroxy-6-oxohexa-2,4-dienoate + H+ (EC 1.13.11.2)
   enzyme: catechol dioxygenase, gene not recorded
   enzyme: catechol 2,3-dioxygenase, gene not recorded
   enzyme: catechol 2,3-dioxygenase [Pseudomonas putida], encoded by xylE (P06622); cofactors: Fe2+
4. (2Z,4E)-2-hydroxy-6-oxohexa-2,4-dienoate + H2O + NAD+ => (2Z,4E)-2-hydroxyhexa-2,4-dienedioate + NADH + 2 H+ (EC 1.2.1.85)
   enzyme: 2-hydroxymuconate 6-semialdehyde dehydrogenase, gene not recorded; inhibited by Zn2+, Hg2+, Cu2+, p-chloromercuribenzoate, N-ethylmaleimide, iodoacetate
   enzyme: 2-hydroxymuconate semialdehyde dehydrogenase [Pseudomonas putida], encoded by xylG (P23105)
   enzyme: 2-hydroxymuconate-6-semialdehyde dehydrogenase [Paenibacillus sp. JJ-1b], encoded by praB (C4TP02)
5. (2Z,4E)-2-hydroxyhexa-2,4-dienedioate <=> (3E)-2-oxohex-3-enedioate (EC 5.3.2.6)
   enzyme: 4-oxalocrotonate tautomerase [Paenibacillus sp. JJ-1b], encoded by praC (C4TP07)
   enzyme: 2-hydroxymuconate tautomerase [Comamonas testosteroni], encoded by cnbG (Q38M36)
   enzyme: 2-hydroxymuconate tautomerase [Pseudomonas putida], encoded by xylH (Q01468)
   enzyme: 4-oxalocrotonate tautomerase, gene not recorded (protein 4-oxalocrotonate tautomerase subunit); inhibited by tiron, 2-oxopent-4-enoate, p-chloromercuribenzoate, iodoacetate, 2-oxovalerate, Zn2+, Mg2+, oxaloacetate, Ca2+, Mn2+, K+
6. (3E)-2-oxohex-3-enedioate + H+ => (2Z)-2-hydroxypenta-2,4-dienoate + CO2 (EC 4.1.1.77)
   enzyme: 2-oxo-3-hexenedioate decarboxylase [Comamonas testosteroni], encoded by cnbF (Q38M37)
   enzyme: 2-oxo-3-hexenedioate decarboxylase [Pseudomonas putida], encoded by xylI (P49155)
   enzyme: 2-oxo-3-hexenedioate decarboxylase, gene not recorded; cofactors: Mg2+; inhibited by Fe2+, Mn2+, tiron, N-ethylmaleimide, iodoacetate, ferricyanide, p-chloromercuribenzoate, Co2+
   enzyme: 2-oxo-3-hexenedioate decarboxylase [Paenibacillus sp. JJ-1b], encoded by praD (C4TP06)
   enzyme: 2-oxo-3-hexenedioate decarboxylase [Pseudomonas fluorescens], encoded by nbaG (Q83V28)
   enzyme: 2-oxo-3-hexenedioate decarboxylase [Pseudomonas sp. AP3], encoded by amnE (Q9KWS3); cofactors: Mg2+, Mn2+; inhibited by Ag+, Fe2+, Fe3+, Cu2+
7. (2Z,4E)-2-hydroxy-6-oxohexa-2,4-dienoate + H2O => (2Z)-2-hydroxypenta-2,4-dienoate + formate + H+ (EC 3.7.1.9)
   enzyme: 2-hydroxymuconic semialdehyde hydrolase [Pseudomonas putida], encoded by xylF (P23106)
   follows step 3
8. (2Z)-2-hydroxypenta-2,4-dienoate + H2O => (S)-4-hydroxy-2-oxopentanoate (EC 4.2.1.80)
   enzyme: 2-oxopent-4-enoate hydratase, gene not recorded
   enzyme: 2-oxopent-4-enoate hydratase [Pseudomonas putida], encoded by xylJ (P23107), cmtF, todG
   enzyme: 2-oxopent-4-enoate hydratase [Escherichia coli], encoded by mhpD (b0350); cofactors: Mn2+; inhibited by oxalate; located in cytosol
   enzyme: 2-oxopent-4-enoate hydratase [Comamonas testosteroni], encoded by cnbE (Q38M38)
   enzyme: 2-oxopent-4-enoate hydratase, gene not recorded; cofactors: Mg2+; inhibited by Hg2+
   enzyme: 2-oxopent-4-enoate hydratase [Bordetella sp. 10d], encoded by ahdF
   follows step 6
9. (S)-4-hydroxy-2-oxopentanoate <=> acetaldehyde + pyruvate (EC 4.1.3.39)
   enzyme: 4-hydroxy-2-oxovalerate aldolase, gene not recorded
   enzyme: 4-hydroxy-2-oxovalerate aldolase [Pseudomonas putida], encoded by todH (Pput_2873), xylK (P51019), cmtG
   enzyme: 4-hydroxy-2-oxovalerate aldolase [Pseudomonas sp. CF600], encoded by dmpG (P51016); activated by Mn2+ (allosteric); inhibited by Zn2+ (allosteric), NADH
   enzyme: 4-hydroxy-2-oxovalerate aldolase [Escherichia coli], encoded by mhpE (b0352); located in cytosol
10. acetaldehyde + coenzyme A + NAD+ <=> acetyl-CoA + NADH + H+ (EC 1.2.1.10)
   enzyme: acylating aldehyde dehydrogenase [Pseudomonas putida], encoded by todI (Q51949)
   enzyme: acetaldehyde dehydrogenase [Clostridium acetobutylicum], encoded by adhE (CA_P0162)
   enzyme: acetaldehyde dehydrogenase [Escherichia coli], encoded by adhE (b1241); cofactors: Fe2+; activated by a thiol, 3-pyridinecarboxaldehyde adenine dinucleotide, NAD+; inhibited by AMP (competitive), guaiacol, ADP-D-ribose, benzaldehyde (competitive), AMP; located in cytosol
   enzyme: acetaldehyde dehydrogenase (acetylating) [Salmonella enterica], encoded by eutE (STM2463)
   enzyme: acetaldehyde dehydrogenase (acetylating) [Escherichia coli], encoded by mhpF (b0351); inhibited by acetaldehyde (competitive); located in cytosol
   enzyme: acetaldehyde dehydrogenase [Chlamydomonas reinhardtii], encoded by ADH1 (A8JI07); located in chloroplast
   enzyme: acetaldehyde dehydrogenase [Escherichia coli], encoded by eutE (b2455); located in cytosol
   enzyme: acetaldehyde dehydrogenase, gene not recorded
   enzyme: aldehyde dehydrogenase, gene not recorded
   enzyme: acetaldehyde dehydrogenase (acylating) [Pseudomonas sp. CF600], encoded by dmpF (Q52060)
   enzyme: acetaldehyde dehydrogenase (acetylating) [Bilophila wadsworthia], encoded by adhE (HMPREF0179_00640)
   enzyme: acetaldehyde dehydrogenase [Pseudomonas putida], encoded by cmtH

Genes (38): xylY, xylX, xylZ, benC, benA, benB, xylL, benD, xylE, xylG, praB, praC, cnbG, xylH, cnbF, xylI, praD, nbaG, amnE, xylF, xylJ, mhpD, cnbE, cmtF, todG, ahdF, todH, dmpG, xylK, mhpE, cmtG, todI, adhE, eutE, mhpF, ADH1, dmpF, cmtH

Pathway name: meta cleavage pathway of aromatic compounds

Identifier: PWY-5430
Pathway class: Benzoate Degradation
Sub-pathways: catechol degradation to 2-hydroxypentadienoate I; benzoate degradation I (aerobic); 2-hydroxypenta-2,4-dienoate degradation; catechol degradation to 2-hydroxypentadienoate II
Expected taxonomic range: Bacteria
Key reactions: benzoate,NADH:oxygen oxidoreductase (1,2-hydroxylating); catechol 2,3-dioxygenase; catechol 2,3-dioxygenase
